Cinnarizine
Homo sapiens, Comparative Toxicogenomics Database, MeSH D002936

Cinnarizine results in decreased activity of protein:
- ABCB11 (PMID 20829430)

Effects on cell and tissue processes:
- Cinnarizine inhibits the reaction [Copper results in increased membrane lipid catabolic process], in Plasma (PMID 1998525)
- Cinnarizine inhibits the reaction [Copper results in increased membrane lipid catabolic process], in Erythrocytes (PMID 1998525)
- Cinnarizine inhibits the reaction [Hydrogen Peroxide results in increased membrane lipid catabolic process], in Erythrocytes (PMID 1998525)
